Organism: Shewanella baltica (strain OS195)

Sub-pathway: (R)-lactate from methylglyoxal
Step 2 of 2: Hydroxyacylglutathione hydrolase, gene gloB (Sbal195_2059), UniProt A9L0E9, EC 3.1.2.6
  an S-(2-hydroxyacyl)glutathione + H2O = a 2-hydroxy carboxylate + glutathione + H(+) [RHEA:21864]
  Cofactors: Zn(2+)
  Function: Thiolesterase that catalyzes the hydrolysis of S-D-lactoyl-glutathione to form glutathione and D-lactic acid.
  Evidence for the pathway: by sequence model

Pathway: methylglyoxal degradation (secondary metabolite metabolism) in Shewanella baltica (strain OS195).
